Relations of Homo sapiens TGFB1I1 in Comparative Toxicogenomics Database, through Pathway Commons
This database curates links between chemicals and genes. Its gene-to-gene pairs are inferred by rule, often only because both genes are linked to the same chemical, so the cited papers may not show a direct effect.

TGFB1I1 changes the state of MAPK1; MAPK3.
TGFB1I1 controls expression of PTEN.
TGFB1I1 has its expression controlled by NOG [PMID 27188386]; TGFB1 [PMID 30165855].
TGFB1I1 has its state changed by ADIPOQ [PMID 19081562, 29389661]; AKR1C3 [PMID 19010312, 20036328, 29389661]; BMP15 [PMID 22366471, 29389661]; BMP2 [PMID 23313114, 29389661]; CGA [PMID 19501113, 20378682, 22451503, 29389661]; CGB3 [PMID 8263139, 18191855, 19368227, 20130263, 22429990, 22461451 and 2 more]; CGB5 [PMID 8263139, 18191855, 19368227, 20130263, 22429990, 22461451 and 2 more]; CGB8 [PMID 8263139, 18191855, 19368227, 20130263, 22429990, 22461451 and 2 more]; COMT [PMID 15288375, 29389661]; CYP19A1 [PMID 9435150, 16024248, 16030167, 16054388, 16569475, 21259292 and 4 more]; CYP1A1 [PMID 29389661, 31374317]; CYP2C19 [PMID 9714305, 29389661]; ESR1 [PMID 16061840, 29389661]; ESRRA [PMID 20351196, 29389661]; FGF8 [PMID 29389661]; FGF9 [PMID 22798350, 29389661]; FSHB [PMID 8263139, 17028438, 18535249, 19081562, 19501113, 22067323 and 12 more]; GDF9 [PMID 22366471, 29389661]; HSD17B1 [PMID 16054388, 18855374, 29389661]; HSD17B12 [PMID 16166196, 17280614, 17641292, 29389661]; HSD17B2 [PMID 16054388, 29389661]; HSD17B4 [PMID 16054388, 29389661]; HSD17B7 [PMID 16054388, 29389661]; IGF1 [PMID 17656051, 19081562, 21239528, 21315524, 22798350, 23152920 and 2 more]; IGF2 [PMID 24055520, 29389661].
TGFB1I1 has its state changed by LHB [PMID 8263139, 19394185, 23433069, 29389661]; NAMPT [PMID 23315983, 29389661]; PRL [PMID 2943108, 12650681, 29389661]; SULT1E1 [PMID 29389661]; TGFB1 [PMID 18635743, 29389661]; TNF [PMID 16030167, 29389661].
TGFB1I1 is affected by 17beta-estradiol [PMID 29389661, 30165855]; 17beta-hydroxy-17-methylestra-4,9,11-trien-3-one [PMID 28751236]; 2,3,7,8-tetrachlorodibenzodioxine [PMID 20106945, 21632981, 22574217, 26377647, 33387578]; 2,4,6-tribromophenol [PMID 31675489]; 2,4-dibromophenyl 2,4,6-tribromophenyl ether [PMID 31675489]; 2-methylcholine [PMID 21179406]; 3,3',5,5'-tetrabromobisphenol A [PMID 31675489]; 4,4'-sulfonyldiphenol [PMID 28751236, 29389661]; 5-aza-2'-deoxycytidine [PMID 19194470]; 8-Br-cAMP [PMID 22079614]; 9-cis-retinoic acid [PMID 15982314]; N-acetyl-L-cysteine [PMID 27511942]; acrolein [PMID 32699268]; aflatoxin B1 [PMID 20106945, 21632981]; all-trans-4-oxoretinoic acid [PMID 15982314]; all-trans-retinoic acid [PMID 15982314, 16604517, 33167477]; alpha-pinene [PMID 32699268]; aristolochic acid A [PMID 33212167]; azathioprine [PMID 22623647]; benzo[a]pyrene [PMID 20106945, 21632981, 22228805, 27901495, 30453624, 32417428]; bisphenol A [PMID 28751236, 29389661]; butanal [PMID 26079696]; cadmium dichloride [PMID 24527689]; caffeine [PMID 35688186]; cinnamaldehyde [PMID 17178418].
TGFB1I1 is affected by cisplatin [PMID 22023808, 27392435]; cobalt dichloride [PMID 19320972]; copper(II) sulfate [PMID 19549813]; coumarin [PMID 35688186]; crocidolite asbestos [PMID 17331233]; cyclosporin A [PMID 20106945, 21632981, 25562108]; cyproterone acetate [PMID 28751236]; daidzein [PMID 17252558]; decabromodiphenyl ether [PMID 31675489]; dibutyl phthalate [PMID 38184977]; dorsomorphin [PMID 27188386]; doxorubicin [PMID 29803840]; entinostat [PMID 26272509, 27188386]; ethylparaben [PMID 37690743]; hydrogen peroxide [PMID 23410634]; isotretinoin [PMID 15982314]; ivermectin [PMID 32959892]; mancozeb [PMID 33396126]; menadione [PMID 23410634]; mercury dibromide [PMID 27188386]; methylarsonous acid [PMID 24625837]; naphthoquinone [PMID 23811387]; niclosamide [PMID 36318118]; ozone [PMID 23033980, 32699268]; panobinostat [PMID 26272509, 27188386].
TGFB1I1 is affected by phenylmercury acetate [PMID 26272509, 27188386]; quercetin [PMID 21632981]; rotenone [PMID 29955902]; tert-butyl hydroperoxide [PMID 15336504, 23410634]; testosterone [PMID 21880219]; trichostatin A [PMID 24935251]; triclosan [PMID 30510588]; valproic acid [PMID 15901671, 25979313, 26272509, 27188386, 29154799]; vanillin [PMID 17178418]; volatile organic compound [PMID 32699268]; zoledronic acid [PMID 28871336].
TGFB1I1 is in a complex with AR; ESR1.